Organism: Staphylococcus aureus (strain bovine RF122 / ET3-1)

Member: PTS system MurNAc-GlcNAc-specific EIIBC component, gene SAB0132, UniProt Q2YV12, EC 2.7.1.-
  N-acetyl-beta-D-muramate-(1->4)-N-acetyl-D-glucosamine(out) + N(pros)-phospho-L-histidyl-[protein] => 6-phospho-N-acetyl-beta-D-muramate-(1->4)-N-acetyl-D-glucosamine(in) + L-histidyl-[protein] [RHEA:66784]
  Location: Cell membrane; Multi-pass membrane protein
  Function: The phosphoenolpyruvate-dependent sugar phosphotransferase system (sugar PTS), a major carbohydrate active transport system, catalyzes the phosphorylation of incoming sugar substrates concomitantly with their translocation across the cell membrane. This system is involved in the uptake and phosphorylation of MurNAc-GlcNAc, the principle peptidoglycan turnover product of S.aureus, yielding cytoplasmic MurNAc 6P-GlcNAc.
  Evidence for the pathway: by similarity

Pathway: peptidoglycan recycling (cell wall biogenesis) in Staphylococcus aureus (strain bovine RF122 / ET3-1).
